A pathway in Homo sapiens.

How the pathway is wired (the order is not curated; it follows the arrows of the diagram):
1. TRH [nucleus] -> TSH (CGA) [nucleus]
2. TSH (CGA) [nucleus] -> SLC5A5
3. TSH (CGA) [nucleus] -> TSHR
4. (131 Iodide, 127 Iodide) => (127 Iodide, 131 Iodide) (with SLC5A5)
5. (127 Iodide, 131 Iodide) -> SLC26A6
6. SLC26A6 -> (131 Iodide, 127 Iodide)
7. (131 Iodide, 127 Iodide) is linked to Thyroidperoxidase (TPO)
8. DUOX1:DUOX2 complex -> H202
9. H202 -> Thyroidperoxidase (TPO)
10. ATP -> cAMP
11. cAMP -> (PRKAA1, PRKAAK2 (PRKAA2))
12. (PRKAA1, PRKAAK2 (PRKAA2)) -> CREB1
13. (PRKAA1, PRKAAK2 (PRKAA2)) -> (RAP1A, RAP1B)
14. CREB1 -> CREB1 [vesicle]
15. CREB1 [vesicle] -> TG gene expression [vesicle]
16. TG gene expression [vesicle] -> Thyruglobulin (Tg)
17. Thyruglobulin (Tg) => mono- and di-iodotyrosines
18. mono- and di-iodotyrosines => Thyroxine (T4)
19. mono- and di-iodotyrosines => Triiodothyronine (T3)
20. (RAP1A, RAP1B) -> (MAP2K1, MAP2K2)
21. (MAP2K1, MAP2K2) -> (ERK1 (MAPK3), ERK2 (MAPK1))
22. ERK1 (MAPK3) -> ELK1 [vesicle]
23. ELK1 [vesicle] -> TG gene expression [vesicle]
24. L-Tyrosine -> Thyruglobulin (Tg) (catalysed by Thyroidperoxidase (TPO))
25. PtdIns(4,5)P2 -> DAG
26. PtdIns(4,5)P2 -> Ins(1,4,5)P3
27. DAG -> PRKCA
28. PRKCA -> RAF1
29. PRKCA -> NF-KB (NFKB1)
30. RAF1 -> (MAP2K1, MAP2K2)
31. NF-KB (NFKB1) is linked to TG gene expression [vesicle]
32. Ins(1,4,5)P3 -> Ca²⁺
33. Ca²⁺ -> TG gene expression [vesicle]

Also drawn, without a connecting line: ANO1; CLC5 (CLCN5); ADCY1 (ACY1); PLC (PLCD1)

Members (26): CGA, TRH, TG, TPO, TSHR, ACY1, PRKAA1, PRKAA2, CREB1, RAP1A, RAP1B, MAP2K1, MAP2K2, MAPK3, MAPK1, ELK1, PLCD1, PRKCA, RAF1, NFKB1, SLC5A5, SLC26A6, ANO1, CLCN5, DUOX1, DUOX2

Compounds: ATP, H202, cAMP, PtdIns(4,5)P2, Triiodothyronine (T3), 127 Iodide, 131 Iodide, L-Tyrosine, Thyroxine (T4), Ins(1,4,5)P3, DAG, Ca²⁺

Pathway name: Thyroxine (thyroid hormone) production
Organism: Homo sapiens. WikiPathways WP1981.
Classified as: thyroid hormone signaling pathway; thyroid gland disease

Thyroxine hormone is produced in the thyroid gland from tyrosine and iodine. Thyrotropin-releasing hormone (TRH) is produced by the hypothalamus. It stimulates the production of thyroid-stimulating hormone (TSH) in the anterior pituitary gland, which affects the thyroid-stimulating hormone receptor (TSHR). Iodine is captured by a hydrogen peroxide trap procuced by thyroid peroxidase and added to the 3' and 5' postitions of tyrosine. This can either be free tyrosine or a tyrosine residue in thyroglobuline. After the multiple iodination steps this produces T3 and T4. 
The production of the thyroid hormones thyroxine (T4),tri-iodothyronine (T3) and reverse T3 (rT3) is dependent on the organification of iodine into thyroglobulin (Tg), the major protein product of the thyroid (2). This involves thyroid peroxidase catalyzed iodination of tyrosine residues in Tg to form mono- and di-iodotyrosines and their subsequent crosslinking to form the iodothyronines T3 and T4.

Iodine 131 is an important radioactive fallout product. It was released in the atmosphere after nuclear tests and after nuclear incidents like at Tchernobyl and Fukushima. Since the iodine is concentrated in the thyroid glant as a substrate for the process described here non-radioactive iodine 127 is given as competitor to people exposed.

Diagram labels: Basolateral membrane; Follicular lumen; Hypothalamus; Anterior pituitary; DUOX system; Thyroid; Gαs; Iodination of tyrosine; Gαq; Spontaneous crosslinking
Literature for components:
- Thyruglobulin (Tg): PMID 221813
References:
- Ron E et al. (1995) Thyroid cancer after exposure to external radiation: a pooled analysis of seven studies. Radiat Res. PMID 7871153
- Van Herle, A.J . et al. (1979) Control of thyroglobulin synthesis and secretion N. Engl. J. Med. 301:239. PMID 221813
- Citterio CE et al. (2019) The role of thyroglobulin in thyroid hormonogenesis. Nat Rev Endocrinol. PMID 30886364